SNO3 (SGD:S000001834)
Organism: Saccharomyces cerevisiae S288C
Type: Gene Ontology causal activity model

Annotated activities:
- SNO3 acts in pyridoxine metabolic process [direct assay: PMID 9791124]
- SNO3 has no recorded molecular function [no data found: GO_REF:0000015]
Other statements:
- SNO3 has no recorded location [no data found: GO_REF:0000015]